Caption: Proposed reaction pathways from ligustilide to senkyunolide I.
Paper: Investigation of Enzymes in the Phthalide Biosynthetic Pathway in Angelica sinensis Using Integrative Metabolite Profiles and Transcriptome Analysis. Wei-Meng Feng, et al. Front Plant Sci. 2022;13:928760. PMC9286521, F6
Pathway figure: Investigation of Enzymes in the Phthalide Biosynthetic Pathway in Angelica sinensis Using Integrative Metabolite Profiles and Transcriptome Analysis
